Drug group: Phentolamine
KEGG drug group DG00280

Class:
  Cardiovascular agent
  DG01466  Adrenergic receptor antagonist
  DG01465  alpha-Adrenergic receptor antagonist
  DG01457  alpha1-Adrenergic receptor antagonist
  DG01460  alpha2-Adrenergic receptor antagonist

Members:
  D08362  Phentolamine (INN)
  D00509  Phentolamine mesylate (USP); Phentolamine mesilate (JAN/INN)  <JP/US>

Comment:
  ATC code: C04AB01 V03AB36
